Regulon: MntR regulon
Organism: Clostridium novyi NT
Source: RegPrecise 3
Regulator type: Transcription factor
Regulation mode: repressor
Size: 3 genes in 2 operons
Method: comparative genomics reconstruction; positions are relative to the first gene's start codon
Biological process: Manganese homeostasis
Effector: Manganese ion, (Mn2+)
Regulator family: DtxR
Regulator locus tag: NT01CX_2309
Regulog: MntR - Clostridia-1

Regulated operons:
- mntR. Site: AAAATTAGCTTAGTCTAACTTT at -164 (score 6.8). Genes: mntR (NT01CX_2309): Mn-dependent transcriptional regulator, DtxR family.
- feoA-feoB. Site: AAAGTTAGACTAAGCTAATTTT at -65 (score 6.8). Genes: feoA (NT01CX_2308): Ferrous iron transport protein A; feoB (NT01CX_2307): Ferrous iron transport protein B.
